D-galactonate degradation in Salmonella heidelberg (strain SL476)

Class: Carbohydrate acid metabolism

Sub-pathway: D-glyceraldehyde 3-phosphate and pyruvate from D-galactonate
Step 1 of 3: D-galactonate dehydratase, gene dgoD (SeHA_C4161), UniProt B4TA81, EC 4.2.1.6
  D-galactonate = 2-dehydro-3-deoxy-D-galactonate + H2O [RHEA:18649]
  Cofactors: Mg(2+)
  Function: Catalyzes the dehydration of D-galactonate to 2-keto-3-deoxy-D-galactonate.
  Evidence for the pathway: by sequence model
